Purified Vi polysaccharide typhoid vaccine
KEGG drug D12923
Also called: Typhim Vi (TN)

## Efficacy
* Active immunization (typhoid)

## Diseases
* Typhoid fever

## Classification
* Anatomical Therapeutic Chemical (ATC) classification > J ANTIINFECTIVES FOR SYSTEMIC USE > J07 VACCINES > J07A BACTERIAL VACCINES > J07AP Typhoid vaccines > J07AP03 Typhoid, purified polysaccharide antigen
* Therapeutic category of drugs in Japan > 6  Agents against pathologic organisms and parasites > 63  Biological preparations > 631  Vaccines > 6311  Bacterial vaccines
* New drug approvals in the USA [br08319.html] > New molecular entities and new therapeutic biological products
* New drug approvals in Japan [br08318.html] > Drugs with new active ingredients
* New drug approvals in the USA, Europe and Japan [br08328.html] > Approval dates by FDA, EMA and PMDA

## Comment
* Therapeutic category: 6311
* ATC code: J07AP03
* Product: D12923<JP/US>

## Cross-references
* PubChem: 497621336
